tigecycline + NADPH + O2 + H(+) = 11a-hydroxytigecycline + NADP(+) + H2O
Rhea reaction RHEA:61448

Left side:
- tigecycline [tigecycline(1+)]: CHEBI:142708; formula C29H40N5O8, charge 1; SMILES CN(C)c1cc(NC(=O)C[NH2+]C(C)(C)C)c(O)c2c1C[C@H]1C[C@H]3[C@H]([NH+](C)C)C([O-])=C(C(N)=O)C(=O)[C@@]3(O)C(O)=C1C2=O
- NADPH [NADPH(4−)]: CHEBI:57783; formula C21H26N7O17P3, charge -4; SMILES NC(=O)C1=CN([C@@H]2O[C@H](COP(=O)([O-])OP(=O)([O-])OC[C@H]3O[C@@H](n4cnc5c(N)ncnc54)[C@H](OP(=O)([O-])[O-])[C@@H]3O)[C@@H](O)[C@H]2O)C=CC1
- O2 [dioxygen]: CHEBI:15379; formula O2, charge 0; SMILES O=O
- H(+) [hydron]: CHEBI:15378; formula H, charge 1; SMILES [H+]
Right side:
- 11a-hydroxytigecycline [11a-hydroxytigecycline(1+)]: CHEBI:142709; formula C29H40N5O9, charge 1; SMILES CN(C)c1cc(NC(=O)C[NH2+]C(C)(C)C)c(O)c2c1C[C@H]1C[C@H]3[C@H]([NH+](C)C)C([O-])=C(C(N)=O)C(=O)[C@@]3(O)C(=O)[C@@]1(O)C2=O
- NADP(+) [NADP(3−)]: CHEBI:58349; formula C21H25N7O17P3, charge -3; SMILES NC(=O)c1ccc[n+]([C@@H]2O[C@H](COP(=O)([O-])OP(=O)([O-])OC[C@H]3O[C@@H](n4cnc5c(N)ncnc54)[C@H](OP(=O)([O-])[O-])[C@@H]3O)[C@@H](O)[C@H]2O)c1
- H2O [water]: CHEBI:15377; formula H2O, charge 0; SMILES O
Reaction SMILES (left to right): [H][C@@]12CC3=C(N(C)C)C=C(NC(=O)C[NH2+]C(C)(C)C)C(O)=C3C(=O)/C1=C(\O)[C@]1(O)C(=O)/C(C(N)=O)=C(/[O-])[C@@H]([NH+](C)C)[C@]1([H])C2.NC(=O)C1=CN([C@@H]2O[C@H](COP(=O)([O-])OP(=O)([O-])OC[C@H]3O[C@@H](N4C=NC5=C4N=CN=C5N)[C@H](OP(=O)([O-])[O-])[C@@H]3O)[C@@H](O)[C@H]2O)C=CC1.O=O.[H+]>>[H][C@@]12CC3=C(N(C)C)C=C(NC(=O)C[NH2+]C(C)(C)C)C(O)=C3C(=O)[C@]1(O)C(=O)[C@]1(O)C(=O)/C(C(N)=O)=C(/[O-])[C@@H]([NH+](C)C)[C@]1([H])C2.NC(=O)C1=CC=C[N+]([C@@H]2O[C@H](COP(=O)([O-])OP(=O)([O-])OC[C@H]3O[C@@H](N4C=NC5=C4N=CN=C5N)[C@H](OP(=O)([O-])[O-])[C@@H]3O)[C@@H](O)[C@H]2O)=C1.[H]O[H]
Status: approved, chemically balanced.
Cross-references: MetaCyc RXN-17969
Specific form of: a tetracycline + NADPH + O2 + H(+) = an 11a-hydroxytetracycline + NADP(+) + H2O (RHEA:61444)

Enzymes curated in Swiss-Prot (1 proteins, 1 organisms):
- Bacteroides thetaiotaomicron: tetX2, Flavin-dependent monooxygenase (Q93L51; experimental; PMID:16128584)

Literature: PMID:16128584
